N-acetyl-tyrosyl-valyl-alanyl-aspartyl chloromethyl ketone
Homo sapiens, Comparative Toxicogenomics Database, MeSH C098738

N-acetyl-tyrosyl-valyl-alanyl-aspartyl chloromethyl ketone results in decreased activity of protein:
- CASP1 (PMID 33271325)

N-acetyl-tyrosyl-valyl-alanyl-aspartyl chloromethyl ketone results in decreased secretion of protein:
- IL1B (PMID 27297965)

Interactions in context:
- N-acetyl-tyrosyl-valyl-alanyl-aspartyl chloromethyl ketone inhibits the reaction [Gefitinib metabolite results in increased activity of CASP1 protein] (PMID 33132241)
- N-acetyl-tyrosyl-valyl-alanyl-aspartyl chloromethyl ketone inhibits the reaction [Semaxinib results in increased activity of CASP1 protein] (PMID 33271325)
- N-acetyl-tyrosyl-valyl-alanyl-aspartyl chloromethyl ketone inhibits the reaction [Sorafenib results in increased activity of CASP1 protein] (PMID 33271325)
- N-acetyl-tyrosyl-valyl-alanyl-aspartyl chloromethyl ketone inhibits the reaction [lipopolysaccharide, Escherichia coli O111 B4 results in increased expression of CD86 protein] (PMID 30944281)
- N-acetyl-tyrosyl-valyl-alanyl-aspartyl chloromethyl ketone inhibits the reaction [Patulin results in increased expression of and results in increased cleavage of GSDMD protein] (PMID 33217525)
- N-acetyl-tyrosyl-valyl-alanyl-aspartyl chloromethyl ketone inhibits the reaction [lipopolysaccharide, Escherichia coli O111 B4 results in increased expression of ICAM1 protein] (PMID 30944281)
- N-acetyl-tyrosyl-valyl-alanyl-aspartyl chloromethyl ketone affects the reaction [hexabromocyclododecane results in increased secretion of IL1B protein] (PMID 27297965)
- N-acetyl-tyrosyl-valyl-alanyl-aspartyl chloromethyl ketone inhibits the reaction [Patulin results in increased expression of IL1B protein] (PMID 33217525)
- N-acetyl-tyrosyl-valyl-alanyl-aspartyl chloromethyl ketone inhibits the reaction [Semaxinib results in increased secretion of IL1B protein] (PMID 33271325)
- N-acetyl-tyrosyl-valyl-alanyl-aspartyl chloromethyl ketone inhibits the reaction [Sorafenib results in increased secretion of IL1B protein] (PMID 33271325)

Effects on cell and tissue processes:
- N-acetyl-tyrosyl-valyl-alanyl-aspartyl chloromethyl ketone inhibits the reaction [[Clozapine results in increased positive regulation of cytokine production involved in inflammatory response] which results in increased secretion of IL1B protein], in Monocytes, THP-1 Cells (PMID 34935985)
